L-lysine biosynthesis via DAP pathway in Shigella dysenteriae serotype 1 (strain Sd197)

Class: Amino-acid biosynthesis

Sub-pathway: (S)-tetrahydrodipicolinate from L-aspartate
Step 3 of 4: 4-hydroxy-tetrahydrodipicolinate synthase, gene dapA (SDY_2667), UniProt Q32D87, EC 4.3.3.7
  L-aspartate 4-semialdehyde + pyruvate = (2S,4S)-4-hydroxy-2,3,4,5-tetrahydrodipicolinate + H2O + H(+) [RHEA:34171]
  Location: Cytoplasm
  Evidence for the pathway: by sequence model
Step 4 of 4: 4-hydroxy-tetrahydrodipicolinate reductase, gene dapB (SDY_0053), UniProt Q32K66, EC 1.17.1.8
  (S)-2,3,4,5-tetrahydrodipicolinate + NAD(+) + H2O = (2S,4S)-4-hydroxy-2,3,4,5-tetrahydrodipicolinate + NADH + H(+) [RHEA:35323]
  (S)-2,3,4,5-tetrahydrodipicolinate + NADP(+) + H2O = (2S,4S)-4-hydroxy-2,3,4,5-tetrahydrodipicolinate + NADPH + H(+) [RHEA:35331]
  Location: Cytoplasm
  Evidence for the pathway: by sequence model

Sub-pathway: LL-2,6-diaminopimelate from (S)-tetrahydrodipicolinate (succinylase route)
Step 1 of 3: 2,3,4,5-tetrahydropyridine-2,6-dicarboxylate N-succinyltransferase, gene dapD (SDY_0182), UniProt Q32JU3, EC 2.3.1.117
  (S)-2,3,4,5-tetrahydrodipicolinate + succinyl-CoA + H2O = (S)-2-succinylamino-6-oxoheptanedioate + CoA [RHEA:17325]
  Location: Cytoplasm
  Evidence for the pathway: by sequence model
Step 3 of 3: Succinyl-diaminopimelate desuccinylase, gene dapE (SDY_2656), UniProt Q32D98, EC 3.5.1.18
  N-succinyl-(2S,6S)-2,6-diaminopimelate + H2O = (2S,6S)-2,6-diaminopimelate + succinate [RHEA:22608]
  Cofactors: Zn(2+), Co(2+)
  Evidence for the pathway: by sequence model
